# Somatorelin acetate (JAN)
KEGG drug D03326
Also called: GRF (TN)

Efficacy
* Diagnostic (pituitary function determination), Growth hormone releasing hormone receptor agonist

Targets
* GHRHR

Pathways of the targets
* Neuroactive ligand-receptor interaction (hsa04080)

Classification
* Anatomical Therapeutic Chemical (ATC) classification > V VARIOUS > V04 DIAGNOSTIC AGENTS > V04C OTHER DIAGNOSTIC AGENTS > V04CD Tests for pituitary function > V04CD05 Somatorelin
* Target-based classification of drugs > G Protein-coupled receptors > Secretin receptor family > Growth hormone-releasing hormone > GHRHR

Comment
* Hypothalamic hormone, growth hormone releasing hormone, GH-RH
* ATC code: V04CD05
* Chemical structure group: DG01168

Cross-references
* PubChem: 17397476
